biochanin A
Xenopus laevis, Comparative Toxicogenomics Database, MeSH C004541

Interactions in context:
- biochanin A binds to and results in increased activity of ESR1.L protein (PMID 33049310)
- biochanin A binds to and results in increased activity of ESR2.L protein (PMID 33049310)
